Enzyme class EC 1.14.1.-: Oxidoreductases > Acting on paired donors, with incorporation or reduction of molecular oxygen. The oxygen incorporated need not be derived from O2 > With NADH or NADPH as one donor

Members:

- EC 1.14.1.1: Transferred entry: 1.14.14.1 (unspecific monooxygenase)
- EC 1.14.1.2: Transferred entry: 1.14.13.9 (kynurenine 3-monooxygenase)
- EC 1.14.1.3: Transferred entry: 1.14.14.17 (squalene monooxygenase) and 5.4.99.7 (lanosterol synthase)
- EC 1.14.1.4: Transferred entry: 1.14.99.2 (kynurenine 7,8-hydroxylase)
- EC 1.14.1.5: Transferred entry: 1.14.13.5 (imidazoleacetate 4-monooxygenase)
- EC 1.14.1.6: Transferred entry: 1.14.15.4 (steroid 11beta-monooxygenase)
- EC 1.14.1.7: Transferred entry: 1.14.14.19 (steroid 17alpha-monooxygenase)
- EC 1.14.1.8: Transferred entry: 1.14.14.16 (steroid 21-monooxygenase)
- EC 1.14.1.9: Deleted entry
- EC 1.14.1.10: Transferred entry: 1.14.99.11 (estradiol 6beta-monooxygenase)
- EC 1.14.1.11: Deleted entry
